selenophosphate:5-methylaminomethyl-2-(S-geranyl)thiouridine34 selenophosphatetransferase
KEGG reaction R12582

Equation:
Selenophosphoric acid + 5-Methylaminomethyl-2-(S-geranyl)thiouridine in tRNA <=> 5-Methylaminomethyl-2-(Se-phospho)selenouridine in tRNA + (2E)-3,7-Dimethylocta-2,6-diene-1-thiol

Compounds:
Selenophosphoric acid (C05172, H3PO3Se)
5-Methylaminomethyl-2-(S-geranyl)thiouridine in tRNA (C22266)
5-Methylaminomethyl-2-(Se-phospho)selenouridine in tRNA (C22267, C11H19N3O11P2Se(C5H8O6PR)n(C5H8O6PR)n)
(2E)-3,7-Dimethylocta-2,6-diene-1-thiol (C22269, C10H18S)

Enzymes:
tRNA 2-selenouridine synthase (EC 2.9.1.3)

Cross-references:
RHEA: 60175
